Olfr1380 (MGI:MGI:3031214)
Organism: Mus musculus
Type: Gene Ontology causal activity model

Annotated activities:
- Or2y10 acts causally upstream of or within sensory perception of smell [sequence alignment: PMID 14611657]
- Or2y10 acts causally upstream of or within G protein-coupled receptor signaling pathway [sequence alignment: PMID 14611657]
- Or2y10 has olfactory receptor activity [sequence alignment: PMID 14611657]
Other statements:
- Or2y10 (located in membrane) [sequence alignment: PMID 14611657]